L-asparagine biosynthesis in Streptococcus pyogenes serotype M49 (strain NZ131)

Class: Amino-acid biosynthesis

Sub-pathway: L-asparagine from L-aspartate (ammonia route)
Step 1 of 1: Aspartate--ammonia ligase, gene asnA (Spy49_1191c), UniProt B5XMB7, EC 6.3.1.1
  L-aspartate + NH4(+) + ATP = L-asparagine + AMP + diphosphate + H(+) [RHEA:11372]
  Location: Cytoplasm
  Evidence for the pathway: by sequence model
